A KEGG organism pathway
Organism: Homo sapiens (human) (Eukaryotes > Animals > Mammals > Primates)

Interactions and regulation
  Key: -> activation, -| inhibition, => induced expression, =| repressed expression, --- binding, -+- dissociation, ..> indirect effect, -/- lost interaction, ... state change.
  TGFB1/TGFB2/TGFB3 -> the complex of TGFBR1 + TGFBR2
  TGFBR1 -> SMAD3 (phosphorylation)
  SMAD3 ... SMAD3
  SMAD3 => CDKN1A
  MAPK8/MAPK9/MAPK10 -> SMAD3 (phosphorylation)
  SMAD3 => MYC
  EGR2/EGR3 => FASLG
  EGR2/EGR3 --- CREBBP/EP300
  NFKB1 -| NFKB1/RELA
  NFKB1/RELA => MMP9; BCL2
  NFKB1/RELA -+- NFKBIA
  FASLG -> FAS
  FAS -> FADD
  FADD -> the complex of CASP8 + CASP10
  the complex of CASP8 + CASP10 -> BID; CASP3
  PIK3CA group (PIK3CA, PIK3CB, PIK3CD, PIK3R1, PIK3R2, PIK3R3) -> AKT3/AKT1/AKT2 (phosphorylation, indirect effect)
  AKT3/AKT1/AKT2 -> CHUK/IKBKB/IKBKG (phosphorylation)
  AKT3/AKT1/AKT2 -| BAD (phosphorylation)
  CHUK/IKBKB/IKBKG -> NFKBIA
  CASP12 -> CASP3
  TP53 => BAX; FAS; CDKN1A
  CDKN1A -| the complex of CCNE1/CCNE2 + CDK2; the complex of CDK2 + CCNA2/CCNA1
  the complex of CCNE1/CCNE2 + CDK2 -> RB1
  RB1 -+- E2F1/E2F2/E2F3
  BCL2 -| BAX
  APAF1 -> CASP9
  APAF1 --- CYCS
  CASP9 -> CASP3
  BIRC5 -| CASP9; CASP3
  ATP6AP1 --- PRKCA/PRKCB/PRKCG
  CCNE1/CCNE2 -+- RB1
  JAK1 group (JAK1, JAK2, JAK3, TYK2) -> STAT1 group (STAT1, STAT2, STAT4, STAT5A, STAT5B, STAT6); STAT3 (phosphorylation)
  MAPK8/MAPK9/MAPK10 -> JUN; SMAD4
  NFATC1 group (NFATC1, NFATC2, NFATC3, NFATC4) => TNF
  Calcium cation -> PTK2B
  PTK2B -> SRC
  SRC -> GRB2
  GRB2 -> SOS1/SOS2
  SOS1/SOS2 -> HRAS/KRAS/NRAS
  HRAS/KRAS/NRAS -> ARAF/RAF1/BRAF; MAP3K1
  ARAF/RAF1/BRAF -> MAP2K1/MAP2K2 (phosphorylation)
  MAP2K1/MAP2K2 -> MAPK1/MAPK3 (phosphorylation)
  MAPK1/MAPK3 -> CREB3 group (CREB3, CREB1, ATF2, ATF6B, CREB3L4, ATF4, CREB3L2, CREB3L3, CREB3L1, CREB5) (phosphorylation, indirect effect)
  PRKCA/PRKCB/PRKCG -> ARAF/RAF1/BRAF
  NFKBIA -+- NFKB1/RELA
  the complex of CREB3 group + ATF2 => CXCL8; PCNA
  FOS/JUN => MMP9
  TLR2 -> the complex of MYD88 + TIRAP
  the complex of MYD88 + TIRAP -> the complex of IRAK1 + IRAK4
  the complex of IRAK1 + IRAK4 -> TIRAP
  NFKB1/RELA => TNF; IL6
  IRAK4 -> TLR4; TRAF6
  TLR4 -> TICAM2
  TICAM2 -> TICAM1
  TICAM1 -> TRAF3
  TRAF3 -> TBK1
  TRAF6 -> TAB1
  TLR3 -> TICAM1
  MAP3K7 -> CHUK/IKBKB/IKBKG; MAP2K1/MAP2K2; MAP2K3/MAP2K6; MAP2K7/MAP2K4 (phosphorylation)
  CHUK/IKBKB/IKBKG phosphorylates NFKBIA
  MAP2K3/MAP2K6 -> MAPK14 group (MAPK14, MAPK11, MAPK13, MAPK12) (phosphorylation)
  MAPK14 group -> JUN group (JUN, MAPK8, MAPK9, MAPK10)
  MAP2K1/MAP2K2 -> MAPK14 group; MAPK8/MAPK9/MAPK10 (phosphorylation)
  MAPK8/MAPK9/MAPK10 -> SRC
  MAPK8/MAPK9/MAPK10 -> JUN group (phosphorylation)
  IFNA1 group (IFNA1, IFNA2, IFNA4, IFNA5, IFNA6, IFNA7, IFNA8, IFNA10, IFNA13, IFNA14, IFNA16, IFNA17, IFNA21) -> IFNAR1
  IFNAR1 -> the complex of STAT1 + STAT2 (phosphorylation, indirect effect)
  the complex of STAT1 + STAT2 => MYD88
  RIGI -> MAVS
  MAVS -> TRAF3
  IFIH1 -> MAVS
  the complex of TBK1 + IKBKE -> IRF3/IRF7 (phosphorylation)
  IRF3/IRF7 => IFNA1 group; IFNB1

Genes
  AKT3 (10000): AKT serine/threonine kinase 3 [K04456; EC 2.7.11.1]
  CASP12 (100506742): caspase 12 (gene/pseudogene) [K04741; EC 3.4.22.-]
  CDK2 (1017): cyclin dependent kinase 2 [K02206; EC 2.7.11.22]
  CDKN1A (1026): cyclin dependent kinase inhibitor 1A [K06625]
  TAB1 (10454): TGF-beta activated kinase 1 (MAP3K7) binding protein 1 [K04403]
  CREB3 (10488): cAMP responsive element binding protein 3 [K09048]
  YWHAQ (10971): tyrosine 3-monooxygenase/tryptophan 5-monooxygenase activation protein theta [K16197]
  P3R3URF-PIK3R3 (110117499): P3R3URF-PIK3R3 readthrough [K02649]
  TIRAP (114609): TIR domain containing adaptor protein [K05403]
  CHUK (1147): component of inhibitor of nuclear factor kappa B kinase complex [K04467; EC 2.7.11.10]
  CREB1 (1385): cAMP responsive element binding protein 1 [K05870]
  ATF2 (1386): activating transcription factor 2 [K04450]
  CREBBP (1387): CREB binding lysine acetyltransferase [K04498; EC 2.3.1.48]
  ATF6B (1388): activating transcription factor 6 beta [K09049]
  MAPK14 (1432): mitogen-activated protein kinase 14 [K04441; EC 2.7.11.24]
  TICAM1 (148022): TIR domain containing adaptor molecule 1 [K05842]
  CREB3L4 (148327): cAMP responsive element binding protein 3 like 4 [K09048]
  DDB1 (1642): damage specific DNA binding protein 1 [K10610]
  DDB2 (1643): damage specific DNA binding protein 2 [K10140]
  DDX3X (1654): DEAD-box helicase 3 X-linked [K11594; EC 5.6.2.7]
  E2F1 (1869): E2F transcription factor 1 [K06620, K17454]
  E2F2 (1870): E2F transcription factor 2 [K09389]
  E2F3 (1871): E2F transcription factor 3 [K06620]
  EGR2 (1959): early growth response 2 [K12496]
  EGR3 (1960): early growth response 3 [K12497]
  ELK1 (2002): ETS transcription factor ELK1 [K04375]
  EP300 (2033): EP300 lysine acetyltransferase [K04498; EC 2.3.1.48]
  AKT1 (207): AKT serine/threonine kinase 1 [K04456; EC 2.7.11.1]
  AKT2 (208): AKT serine/threonine kinase 2 [K04456; EC 2.7.11.1]
  PTK2B (2185): protein tyrosine kinase 2 beta [K05871; EC 2.7.10.2]
  TAB2 (23118): TGF-beta activated kinase 1 (MAP3K7) binding protein 2 [K04404]
  FOS (2353): Fos proto-oncogene, AP-1 transcription factor subunit [K04379]
  RIGI (23586): RNA sensor RIG-I [K12646; EC 5.6.2.6]
  GRB2 (2885): growth factor receptor bound protein 2 [K04364]
  TBK1 (29110): TANK binding kinase 1 [K05410; EC 2.7.11.10]
  APAF1 (317): apoptotic peptidase activating factor 1 [K02084]
  HRAS (3265): HRas proto-oncogene, GTPase [K02833]
  BIRC5 (332): baculoviral IAP repeat containing 5 [K08731]
  HSPG2 (3339): heparan sulfate proteoglycan 2 [K06255]
  IFNA1 (3439): interferon alpha 1 [K05414]
  IFNA2 (3440): interferon alpha 2 [K05414]
  IFNA4 (3441): interferon alpha 4 [K05414]
  IFNA5 (3442): interferon alpha 5 [K05414]
  IFNA6 (3443): interferon alpha 6 [K05414]
  IFNA7 (3444): interferon alpha 7 [K05414]
  IFNA8 (3445): interferon alpha 8 [K05414]
  IFNA10 (3446): interferon alpha 10 [K05414]
  IFNA13 (3447): interferon alpha 13 [K05414]
  IFNA14 (3448): interferon alpha 14 [K05414]
  IFNA16 (3449): interferon alpha 16 [K05414]
  IFNA17 (3451): interferon alpha 17 [K05414]
  IFNA21 (3452): interferon alpha 21 [K05414]
  IFNAR1 (3454): interferon alpha and beta receptor subunit 1 [K05130]
  IFNB1 (3456): interferon beta 1 [K05415]
  TICAM2 (353376): TIR domain containing adaptor molecule 2 [K05409]
  FAS (355): Fas cell surface death receptor [K04390]
  IKBKB (3551): inhibitor of nuclear factor kappa B kinase subunit beta [K07209; EC 2.7.11.10]
  FASLG (356): Fas ligand [K04389]
  IL6 (3569): interleukin 6 [K05405]
  CXCL8 (3576): C-X-C motif chemokine ligand 8 [K10030]
  IRAK1 (3654): interleukin 1 receptor associated kinase 1 [K04730; EC 2.7.11.1]
  IRF3 (3661): interferon regulatory factor 3 [K05411]
  IRF7 (3665): interferon regulatory factor 7 [K09447]
  ARAF (369): A-Raf proto-oncogene, serine/threonine kinase [K08845; EC 2.7.11.1]
  JAK1 (3716): Janus kinase 1 [K11217; EC 2.7.10.2]
  JAK2 (3717): Janus kinase 2 [K04447; EC 2.7.10.2]
  JAK3 (3718): Janus kinase 3 [K11218; EC 2.7.10.2]
  JUN (3725): Jun proto-oncogene, AP-1 transcription factor subunit [K04448]
  KRAS (3845): KRAS proto-oncogene, GTPase [K07827]
  SMAD3 (4088): SMAD family member 3 [K23605]
  SMAD4 (4089): SMAD family member 4 [K04501]
  MAP3K1 (4214): mitogen-activated protein kinase kinase kinase 1 [K04416; EC 2.7.11.25]
  MMP9 (4318): matrix metallopeptidase 9 [K01403; EC 3.4.24.35]
  MYC (4609): MYC proto-oncogene, bHLH transcription factor [K04377]
  MYD88 (4615): MYD88 innate immune signal transduction adaptor [K04729]
  ATF4 (468): activating transcription factor 4 [K04374]
  NFATC1 (4772): nuclear factor of activated T cells 1 [K04446]
  NFATC2 (4773): nuclear factor of activated T cells 2 [K04446, K17332]
  NFATC3 (4775): nuclear factor of activated T cells 3 [K04446, K17333]
  NFATC4 (4776): nuclear factor of activated T cells 4 [K04446, K17334]
  NFKB1 (4790): nuclear factor kappa B subunit 1 [K02580]
  NFKBIA (4792): NFKB inhibitor alpha [K04734]
  NRAS (4893): NRAS proto-oncogene, GTPase [K07828]
  PCNA (5111): proliferating cell nuclear antigen [K04802]
  IRAK4 (51135): interleukin 1 receptor associated kinase 4 [K04733; EC 2.7.11.1]
  PIK3CA (5290): phosphatidylinositol-4,5-bisphosphate 3-kinase catalytic subunit alpha [K00922; EC 2.7.1.153]
  PIK3CB (5291): phosphatidylinositol-4,5-bisphosphate 3-kinase catalytic subunit beta [K00922; EC 2.7.1.153]
  PIK3CD (5293): phosphatidylinositol-4,5-bisphosphate 3-kinase catalytic subunit delta [K00922; EC 2.7.1.153]
  PIK3R1 (5295): phosphoinositide-3-kinase regulatory subunit 1 [K02649]
  PIK3R2 (5296): phosphoinositide-3-kinase regulatory subunit 2 [K02649]
  ATP6AP1 (537): ATPase H+ transporting accessory protein 1 [K03662]
  CYCS (54205): cytochrome c, somatic [K08738]
  PRKCA (5578): protein kinase C alpha [K02677; EC 2.7.11.13]
  PRKCB (5579): protein kinase C beta [K02677, K19662; EC 2.7.11.13, 2.7.11.13]
  PRKCG (5582): protein kinase C gamma [K02677, K19663; EC 2.7.11.13, 2.7.11.13]
  MAPK1 (5594): mitogen-activated protein kinase 1 [K04371; EC 2.7.11.24]
  MAPK3 (5595): mitogen-activated protein kinase 3 [K04371; EC 2.7.11.24]
  MAPK8 (5599): mitogen-activated protein kinase 8 [K04440; EC 2.7.11.24]
  MAPK11 (5600): mitogen-activated protein kinase 11 [K04441; EC 2.7.11.24]
  MAPK9 (5601): mitogen-activated protein kinase 9 [K04440; EC 2.7.11.24]
  MAPK10 (5602): mitogen-activated protein kinase 10 [K04440; EC 2.7.11.24]
  MAPK13 (5603): mitogen-activated protein kinase 13 [K04441; EC 2.7.11.24]
  MAP2K1 (5604): mitogen-activated protein kinase kinase 1 [K04368; EC 2.7.12.2]
  MAP2K2 (5605): mitogen-activated protein kinase kinase 2 [K04369; EC 2.7.12.2]
  MAP2K3 (5606): mitogen-activated protein kinase kinase 3 [K04432; EC 2.7.12.2]
  MAP2K6 (5608): mitogen-activated protein kinase kinase 6 [K04433; EC 2.7.12.2]
  MAP2K7 (5609): mitogen-activated protein kinase kinase 7 [K04431; EC 2.7.12.2]
  BAD (572): BCL2 associated agonist of cell death [K02158]
  MAVS (57506): mitochondrial antiviral signaling protein [K12648]
  BAX (581): BCL2 associated X, apoptosis regulator [K02159]
  RAF1 (5894): Raf-1 proto-oncogene, serine/threonine kinase [K04366; EC 2.7.11.1]
  RB1 (5925): RB transcriptional corepressor 1 [K06618]
  BCL2 (596): BCL2 apoptosis regulator [K02161]
  RELA (5970): RELA proto-oncogene, NF-kB subunit [K04735]
  MAPK12 (6300): mitogen-activated protein kinase 12 [K04441; EC 2.7.11.24]
  BID (637): BH3 interacting domain death agonist [K04726]
  IFIH1 (64135): interferon induced with helicase C domain 1 [K12647; EC 5.6.2.6]
  MAP2K4 (6416): mitogen-activated protein kinase kinase 4 [K04430; EC 2.7.12.2]
  CREB3L2 (64764): cAMP responsive element binding protein 3 like 2 [K09048]
  SLC10A1 (6554): solute carrier family 10 member 1 [K14341]
  SOS1 (6654): SOS Ras/Rac guanine nucleotide exchange factor 1 [K03099]
  SOS2 (6655): SOS Ras/Rho guanine nucleotide exchange factor 2 [K03099]
  SRC (6714): SRC proto-oncogene, non-receptor tyrosine kinase [K05704; EC 2.7.10.2]
  BRAF (673): B-Raf proto-oncogene, serine/threonine kinase [K04365; EC 2.7.11.1]
  STAT1 (6772): signal transducer and activator of transcription 1 [K11220]
  STAT2 (6773): signal transducer and activator of transcription 2 [K11221]
  STAT3 (6774): signal transducer and activator of transcription 3 [K04692]
  STAT4 (6775): signal transducer and activator of transcription 4 [K11222]
  STAT5A (6776): signal transducer and activator of transcription 5A [K11223]
  STAT5B (6777): signal transducer and activator of transcription 5B [K11224]
  STAT6 (6778): signal transducer and activator of transcription 6 [K11225]
  MAP3K7 (6885): mitogen-activated protein kinase kinase kinase 7 [K04427; EC 2.7.11.25]
  TGFB1 (7040): transforming growth factor beta 1 [K13375]
  TGFB2 (7042): transforming growth factor beta 2 [K13376]
  TGFB3 (7043): transforming growth factor beta 3 [K13377]
  TGFBR1 (7046): transforming growth factor beta receptor 1 [K04674; EC 2.7.11.30]
  TGFBR2 (7048): transforming growth factor beta receptor 2 [K04388; EC 2.7.11.30]
  TLR2 (7097): toll like receptor 2 [K10159]
  TLR3 (7098): toll like receptor 3 [K05401]
  TLR4 (7099): toll like receptor 4 [K10160]
  TNF (7124): tumor necrosis factor [K03156]
  TP53 (7157): tumor protein p53 [K04451]
  TRAF3 (7187): TNF receptor associated factor 3 [K03174]
  TRAF6 (7189): TNF receptor associated factor 6 [K03175; EC 2.3.2.27]
  TYK2 (7297): tyrosine kinase 2 [K11219; EC 2.7.10.2]
  VDAC3 (7419): voltage dependent anion channel 3 [K15041]
  YWHAB (7529): tyrosine 3-monooxygenase/tryptophan 5-monooxygenase activation protein beta [K16197]
  YWHAZ (7534): tyrosine 3-monooxygenase/tryptophan 5-monooxygenase activation protein zeta [K16197]
  CASP3 (836): caspase 3 [K02187; EC 3.4.22.56]
  CASP8 (841): caspase 8 [K04398; EC 3.4.22.61]
  CASP9 (842): caspase 9 [K04399; EC 3.4.22.62]
  CASP10 (843): caspase 10 [K04400; EC 3.4.22.63]
  CREB3L3 (84699): cAMP responsive element binding protein 3 like 3 [K09048]
  PIK3R3 (8503): phosphoinositide-3-kinase regulatory subunit 3 [K02649]
  IKBKG (8517): inhibitor of nuclear factor kappa B kinase regulatory subunit gamma [K07210]
  FADD (8772): Fas associated via death domain [K02373]
  CCNA2 (890): cyclin A2 [K06627]
  CCNA1 (8900): cyclin A1 [K06627]
  CCNE1 (898): cyclin E1 [K06626]
  CREB3L1 (90993): cAMP responsive element binding protein 3 like 1 [K09048]
  CCNE2 (9134): cyclin E2 [K06626]
  CREB5 (9586): cAMP responsive element binding protein 5 [K09047]
  IKBKE (9641): inhibitor of nuclear factor kappa B kinase subunit epsilon [K07211; EC 2.7.11.10]

Compounds on the reference map, across all species
Calcium cation

Name of this pathway: Hepatitis B - Homo sapiens (human)
KEGG pathway hsa05161
Class: Human Diseases > Infectious disease: viral

Hepatitis B virus (HBV) is an enveloped virus and contains a partially double-stranded relaxed circular DNA (RC-DNA) genome. After entry into hepatocytes, HBV RC-DNA is transported to the nucleus and converted into a covalently closed circular molecule cccDNA. The cccDNA is the template for transcription of all viral RNAs including the pregenomic RNA (pgRNA), encoding for 7 viral proteins: large, middle, and small envelope proteins (LHBs, MHBs, and SHBs) that form the surface antigen (HBsAg), the core antigen (HBcAg), the e antigen (HBeAg), the HBV polymerase, and the regulatory protein X (HBx). The pgRNA interacts with the viral polymerase protein to initiate the encapsidation into the core particles. Through endoplasmic reticulum, the core particles finish assembling with the envelope proteins and are released. HBV infection leads to a wide spectrum of liver diseases raging from chronic hepatitis, cirrhosis to hepatocellular carcinoma. The mechanism of liver injury is still not clear. However, HBV proteins target host proteins, involved in a variety of functions, thus regulating transcription, cellular signaling cascades, proliferation, differentiation, and apoptosis.

Network elements
  HBV HBx to PI3K signaling pathway (N00267): X -> PI3K
  HBV HBx to RIG-I-like receptor signaling pathway (N00268): X -| MAVS
  HBV HBx to TGF-beta signaling pathway (N00531): X -> TGFB -> (TGFBR2+TGFBR1) -> (SMAD2,SMAD3) == SMAD4
  HBV HBx to Egr-mediated transcription (N00532): X -> (EGR2,EGR3) == EP300 => FASLG
  HBV HBx to Crosstalk between extrinsic and intrinsic apoptotic pathways (N00533): X -> BIRC5 -| CASP9
  HBV HBx to Crosstalk between extrinsic and intrinsic apoptotic pathways (N00534): X -> BAX
  HBV HBx to p53-mediated transcription (N00535): X -| TP53 => (CDKN1A,BAX,FAS)
  HBV HBx to cell cycle G1/S (N00537): X -> (CCNE+CDK2) -> RB1 // E2F
  HBV HBx to Ca2+-PYK2-RAS-ERK signaling pathway (N00539): X -> VDAC3 -> Ca2+
  HBV HBx to RAS-ERK signaling pathway (N00540): X -> SRC -> GRB2 -> SOS -> RAS -> RAF -> MEK -> ERK -> ELK1
  HBV HBx to RAS-ERK signaling pathway (N00541): X -> RAS
  HBV HBx to JNK signaling pathway (N00543): X -> JNK -> JUN
  HBV HBx to CREB-mediated transcription (N00544): X -> CREBBP == (CREB+ATF2) => (CXCL8,PCNA)
  HBV HBx to ERK signaling pathway (N00545): X -> ERK -> AP1 => MMP9
  HBV LHBs to PKC-ERK signaling pathway (N00547): S -> PKC
  HBV HBx to Jak-STAT signaling pathway (N00548): X -> STAT3
  HBV HBeAg to TLR2/4-NFKB signaling pathway (N00549): C -| MYD88
  HBV HBeAg to TLR2/4-NFKB signaling pathway (N00550): C -| NFKB
  HBV HBs to TLR2/4-MAPK signaling pathway (N00551): S -| JNK
  HBV pol to TLR3-IRF3 signaling pathway (N00552): P -| DDX3X == (IKBKE+TBK1)
  HBV HBe to TLR4-IRF3/7 signaling pathway (N00554): C -| TICAM2
  HBV HBe to TLR4-IRF3/7 signaling pathway (N00555): C -| TICAM1
  HBV HBe to TLR2/4-NFKB signaling pathway (N00556): C -| TLR2
  HBV HBe to TLR2/4-NFKB signaling pathway (N00557): C -| TIRAP
  HBV pol to IFN signaling pathway (N00558): P -| (STAT1+STAT2)

Diseases
  Hepatitis B; Hepatitis B virus (HBV) infection (H00412)

Drugs
  Interferon alfa-2b (USAN); Peginterferon alfa-2a (USAN/INN); Interferon alfa (NAMALWA) (JP18)

Related pathways
  MAPK signaling pathway; NF-kappa B signaling pathway; Cell cycle; p53 signaling pathway; PI3K-Akt signaling pathway; Apoptosis; Toll-like receptor signaling pathway; RIG-I-like receptor signaling pathway; JAK-STAT signaling pathway

References
  Caballero A et al. Hepatitis B virus: The challenge of an ancient virus with multiple faces and a remarkable replication strategy. Antiviral Res 158:34-44 (2018) doi:10.1016/j.antiviral.2018.07.019
  Walsh R and Locarnini S. Hepatitis B precore protein: pathogenic potential and therapeutic promise. Yonsei Med J 53:875-85 (2012) doi:10.3349/ymj.2012.53.5.875
  Liang TJ et al. Present and future therapies of hepatitis B: From discovery to cure. Hepatology 62:1893-908 (2015) doi:10.1002/hep.28025
  Morikawa K et al. Viral life cycle of hepatitis B virus: Host factors and druggable targets. Hepatol Res 46:871-7 (2016) doi:10.1111/hepr.12650
  Feitelson MA et al. Putative roles of hepatitis B x antigen in the pathogenesis of chronic liver disease. Cancer Lett 286:69-79 (2009) doi:10.1016/j.canlet.2008.12.010
  Murata M et al. Hepatitis B virus X protein shifts human hepatic transforming growth factor (TGF)-beta signaling from tumor suppression to oncogenesis in early chronic hepatitis B. Hepatology 49:1203-17 (2009) doi:10.1002/hep.22765
  Yoo YG and Lee MO. Hepatitis B virus X protein induces expression of Fas ligand gene through enhancing transcriptional activity of early growth response factor. J Biol Chem 279:36242-9 (2004) doi:10.1074/jbc.M401290200
  Zhang X et al. Effects of hepatitis B virus X protein on the development of liver cancer. J Lab Clin Med 147:58-66 (2006) doi:10.1016/j.lab.2005.10.003
  Benhenda S et al. Hepatitis B virus X protein molecular functions and its role in virus life cycle and pathogenesis. Adv Cancer Res 103:75-109 (2009) doi:10.1016/S0065-230X(09)03004-8
  Benhenda S et al. Liver cell transformation in chronic HBV infection. Viruses 1:630-46 (2009) doi:10.3390/v1030630
  Diao J et al. X protein of hepatitis B virus inhibits Fas-mediated apoptosis and is associated with up-regulation of the SAPK/JNK pathway. J Biol Chem 276:8328-40 (2001) doi:10.1074/jbc.M006026200
  Park NH et al. Chronic hepatitis B in hepatocarcinogenesis. Postgrad Med J 82:507-15 (2006) doi:10.1136/pgmj.2006.047431
  Lin S and Zhang YJ. Interference of Apoptosis by Hepatitis B Virus. Viruses 9:230 (2017) doi:10.3390/v9080230
  Zhang X et al. Hepatitis B virus X protein upregulates survivin expression in hepatoma tissues. J Med Virol 77:374-81 (2005) doi:10.1002/jmv.20466
  Kim HJ et al. Hepatitis B virus X protein induces apoptosis by enhancing translocation of Bax to mitochondria. IUBMB Life 60:473-80 (2008) doi:10.1002/iub.68
  Ng SA and Lee C. Hepatitis B virus X gene and hepatocarcinogenesis. J Gastroenterol 46:974-90 (2011) doi:10.1007/s00535-011-0415-9
  Cong YS et al. The hepatitis B virus X-associated protein, XAP3, is a protein kinase C-binding protein. J Biol Chem 272:16482-9 (1997) PMID:9195957
  Panteva M et al. Hepatitis viruses and the MAPK pathway: is this a survival strategy? Virus Res 92:131-40 (2003) doi:10.1016/S0168-1702(02)00356-8
  Lee YH and Yun Y. HBx protein of hepatitis B virus activates Jak1-STAT signaling. J Biol Chem 273:25510-5 (1998) PMID:9738022
  Tan A et al. Viral hepatocarcinogenesis: from infection to cancer. Liver Int 28:175-88 (2008) doi:10.1111/j.1478-3231.2007.01652.x
  Chami M et al. Cytobiological consequences of calcium-signaling alterations induced by human viral proteins. Biochim Biophys Acta 1763:1344-62 (2006) doi:10.1016/j.bbamcr.2006.09.025
  Ganem D. Virology. The X files--one step closer to closure. Science 294:2299-300 (2001) doi:10.1126/science.1067850
  Chung TW et al. Hepatitis B viral HBx induces matrix metalloproteinase-9 gene expression through activation of ERK and PI-3K/AKT pathways: involvement of invasive potential. FASEB J 18:1123-5 (2004) doi:10.1096/fj.03-1429fje
  Gurtsevitch VE. Human oncogenic viruses: hepatitis B and hepatitis C viruses and their role in hepatocarcinogenesis. Biochemistry (Mosc) 73:504-13 (2008) doi:10.1134/S0006297908050039
  Schadler S and Hildt E. HBV life cycle: entry and morphogenesis. Viruses 1:185-209 (2009) doi:10.3390/v1020185
  Ortega-Prieto AM and Dorner M. Immune Evasion Strategies during Chronic Hepatitis B and C Virus Infection. Vaccines (Basel) 5:24 (2017) doi:10.3390/vaccines5030024
  Nosratabadi R et al. Innate immunity related pathogen recognition receptors and chronic hepatitis B infection. Mol Immunol 90:64-73 (2017) doi:10.1016/j.molimm.2017.07.002
  Bagheri V et al. Can Toll-Like Receptor (TLR) 2 be considered as a new target for immunotherapy against hepatitis B infection? Hum Immunol 75:549-54 (2014) doi:10.1016/j.humimm.2014.02.018
  Zhang E and Lu M. Toll-like receptor (TLR)-mediated innate immune responses in the control of hepatitis B virus (HBV) infection. Med Microbiol Immunol 204:11-20 (2015) doi:10.1007/s00430-014-0370-1
  Yu S et al. Hepatitis B virus polymerase inhibits RIG-I- and Toll-like receptor 3-mediated beta interferon induction in human hepatocytes through interference with interferon regulatory factor 3 activation and dampening of the interaction between TBK1/IKKepsilon and DDX3. J Gen Virol 91:2080-90 (2010) doi:10.1099/vir.0.020552-0
  Revill P and Yuan Z. New insights into how HBV manipulates the innate immune response to establish acute and persistent infection. Antivir Ther 18:1-15 (2013) doi:10.3851/IMP2542
  Hopcraft SE and Damania B. Tumour viruses and innate immunity. Philos Trans R Soc Lond B Biol Sci 372:20160267 (2017) doi:10.1098/rstb.2016.0267
  Dandri M and Locarnini S. New insight in the pathobiology of hepatitis B virus infection. Gut 61 Suppl 1:i6-17 (2012) doi:10.1136/gutjnl-2012-302056
